Tnfrsf19: innate immunity interactions
Curated in InnateDB. Organism: Mus musculus.

Tnfrsf19 physically interacts with Traf6 (physical interaction). gst pull down, kidney cell line, PMID 12060722